Type: protein
Organism: Homo sapiens

Curated causal relations that act on it:
- Ub:E2 (complex: E2 conjugating enzyme, Ubiquitin) up-regulates the activity of [this protein] by ubiquitination.
  Evidence (PMID 34199813; Homo sapiens): The ubiquitination process is mediated sequentially by three classes of enzymes consisting of a Ub-activating enzyme E1, a Ub-conjugating enzyme E2, and a Ub ligase E3. Ub is first activated by E1 in an adenosine 5′-triphosphate (ATP)-dependent manner t

Regulated entity: TRIM73
Identifier: Q86UV7
Protein name: Tripartite motif-containing protein 73